Caption: Epigenetic rejuvenation bypasses the ES/iPS cell stage. Box 1 describes the characteristics of an old senescent cell. Senescent cells possess chromatin damage, telomere attrition, morphological changes in shape, dysfunction in DNA repair mechanisms, oxidative damage, increased levels of the cell cycle inhibitors p21 and p53, increased levels of the epigenetic modifiers heterochromatin protein 1 (HP1β) and mH2A (variant histone macro H2A), presence of SAHF (senescent-associated heterochromatin foci) (depicted as large ‘dots’ in the old cell), and expression of β-galactosidase activity. The horizontal arrow depicts the dedifferentiation pathway from the senescent cell to the ES/iPS cell stage after somatic cell nuclear transfer (SCNT) or introduction of the ‘reprogramming factors’. Epigenetic rejuvenation of old cells (diagonal arrow) can be achieved by ‘conditioning’ of old cells within the oocyte cytoplasm via SCNT as explained in the text. For simplicity, we have not shown somatic cell transfer into the germinal vesicle (GV) of frog oocytes but GV system does represent another model system for the study of ‘epigenetic rejuvenation’, as detailed in the text. The vertical arrow downwards depicts the redifferentiation of the ES/iPS cells into a young differentiated cell type, which has reversed or repaired all the senescence characteristics of the old cell (see box 2). The young cell has lost its SAHF.
Paper: Epigenetic rejuvenation. Maria Manukyan, et al. Genes Cells. 2012 May;17(5):337-343. PMC3444684, F1
Pathway figure: Epigenetic rejuvenation bypasses the ES/iPS cell stage
